Heme O biosynthesis in Pseudomonas aeruginosa (strain UCBPP-PA14)

Class: Porphyrin-containing compound metabolism

Sub-pathway: heme O from protoheme
Step 1 of 1: Protoheme IX farnesyltransferase 1, gene cyoE1 (PA14_01380), UniProt Q02UW5, EC 2.5.1.141
  heme b + (2E,6E)-farnesyl diphosphate + H2O = Fe(II)-heme o + diphosphate [RHEA:28070]
  Location: Cell inner membrane; Multi-pass membrane protein
  Evidence for the pathway: by sequence model
Step 1 of 1: Protoheme IX farnesyltransferase 2, gene cyoE2 (PA14_47150), UniProt Q02JG2, EC 2.5.1.141
  heme b + (2E,6E)-farnesyl diphosphate + H2O = Fe(II)-heme o + diphosphate [RHEA:28070]
  Location: Cell inner membrane; Multi-pass membrane protein
  Function: Converts heme B (protoheme IX) to heme O by substitution of the vinyl group on carbon 2 of heme B porphyrin ring with a hydroxyethyl farnesyl side group.
  Evidence for the pathway: by sequence model
